Organism: Oryza sativa

Steps in order:

1. N-methyl-delta1-pyrrolinium cation->hygrine
Equation: N-methyl-delta1-pyrrolinium cation => hygrine
Compartment: cytosol
Followed by: step 2

2. hygrine->unknown
Equation: hygrine => unknown
Compartment: cytosol
Followed by: step 3

3. unknown->tropinone
Equation: unknown => tropinone
Compartment: cytosol
Followed by: step 4

4. Tropinone reductase
Tropinone is converted to pseudotropine by enzymatic activity of tropinone reductase II.
Equation: NADPH + H+ + tropinone => NADP+ + pseudotropine
Compartment: cytosol
Enzyme or catalyst: Tropinone reductase II, tropinone reductase activity (EC 1.1.1.236)
Where:
  Tropinone reductase II = any of tropinone reductase (LOC_OS11G25230.1), tropinone reductase (LOC_OS04G22730.1) (Os04g0293800)
Followed by: step 5

5. pseudotropine->unknown
Equation: pseudotropine => unknown
Compartment: cytosol
Followed by: step 6

6. unknown->calystegine A3
Equation: unknown => calystegine A3
Compartment: cytosol

Members (2): LOC_OS11G25230, Os04g0293800

These steps make up the pathway: Calystegine biosynthesis
Plant Reactome R-OSA-1119350; GO: tropane alkaloid biosynthetic process (GO:0009710)

Part of: Secondary metabolism

Calystegine biosynthesis: Calystegines are nortropane alkaloids reported to occur in some solanaceae species
Developed by Gramene.org